Organism: Homo sapiens

Regulation collected from pathway and interaction resources:
1. MAP3K14 (Mitogen-activated protein kinase kinase kinase 14) acts on [this gene product] [PhosphoPoint, SPIKE; PMID 14743216, 17145710]
2. Signalling regulators without a cited paper, each activates [this gene product]: EIF1, EIF1AX, EIF2S2, EIF5, EIF5B, EIF6, RPS6KB1 [Wang]
3. AR (Androgen receptor) regulates transcription of [this gene product] [HTRIdb; PMID 20610535]
4. FOXP3 (Forkhead box protein P3) regulates transcription of [this gene product] [HTRIdb; PMID 20554955]
5. MYC (Myc proto-oncogene protein) induces transcription of [this gene product] [ENCODE-proximal, TFactS; PMID 11085504]
6. ZBED1 (E3 SUMO-protein ligase ZBED1) induces transcription of [this gene product] [GOA, SIGNOR; PMID 17220279]
7. Binding partners, no direction known: RPS10 [HINT, Wang; PMID 23636399, 25957688, 26155016, 27665925, 28723557, 28732596, 29143818, 29401259, 29875412, 31080011, 31160784, 32268098, 32680882, 32687489, 32744497, 32883864, 32908316, 32995777, 33009412, 33208940, 33289941, 33908345, 33961781, 35489072, 35732735, 36259929, 36951107, 37020024, 37733586, 37802027, 38227611, 38287194, 38641729]; RPS11 [HINT, Wang; PMID 20951136, 35271311]; RPS24 [HINT, Wang; PMID 28723557]; RPS27A [HINT, Wang; PMID 23636399, 25957688, 26155016, 27665925, 28723557, 28732596, 29143818, 29401259, 29875412, 31080011, 31160784, 32268098, 32680882, 32687489, 32744497, 32883864, 32908316, 32995777, 33009412, 33208940, 33289941, 33908345, 34516797, 35489072, 35732735, 36259929, 36321656, 36951107, 37020024, 37733586, 37802027, 38227611, 38287194, 38641729]

Intercellular roles and location: intracellular

Target: RPS12
Identifier: P25398
Protein name: Small ribosomal subunit protein eS12